Organism: Homo sapiens
Source: UniProt tissue, tissue

Members (2):
KMT2B, TSPAN8

Category: Pancreatic carcinomas